Pathway figure: Compartmentalized Cyclic Nucleotides Have Opposing Effects on Regulation of Hypertrophic Phospholipase CE Signaling in Cardiac Myocytes
Paper: Compartmentalized Cyclic Nucleotides Have Opposing Effects on Regulation of Hypertrophic Phospholipase Cε Signaling in Cardiac Myocytes. Craig A. Nash, et al. J Mol Cell Cardiol. 2018 Aug;121:51-59. PMC6373484, F7
Candidate Mus musculus genes, from OCR of the figure and alias matching: Gc, gs, Gs, ac

Caption: In this model, β-adrenergic receptor stimulation of adenylyl cyclase (AC) generates pools of cAMP that are differentially regulated by PDE2 and PDE3. PDE3 limits the ability of cAMP to activate Epac-PLCε, while PDE2 limits cAMP dependent inhibition of PLCε through PKA. Similarly, cGMP generated by activation of guanylyl cyclase (GC) inhibits PLCε through PKG activation, but this pathway may be indirect, as indicated by the dashed lines. PDE9 and possible PDE2 limit the ability of cGMP to act on this inhibitory PKG-dependent pathway.
